N1x-N1y:*-C1a:C1y+C8y-C1y+C8y
KEGG reaction class RC00113 (atom-type changes at the reaction centre, the different atoms and the matched atoms)

Substrate-product pairs
* Tetrahydrofolate / 5-Methyltetrahydrofolate
* 5,6,7,8-Tetrahydromethanopterin / 5-Methyl-5,6,7,8-tetrahydromethanopterin
* 5-Methyl-H4SPT / Tetrahydrosarcinapterin
* Ajmaline / Norajmaline
* 17-O-Acetylnorajmaline / 17-O-Acetylajmaline
* Tetrahydropteroyltri-L-glutamate / 5-Methyltetrahydropteroyltri-L-glutamate
* Desacetoxyvindoline / 16-Methoxy-2,3-dihydro-3-hydroxytabersonine

Reactions
* S,S-Dimethyl-beta-propiothetin + Tetrahydrofolate <=> 3-(Methylthio)propanoate + 5-Methyltetrahydrofolate (R10333)
* 3-O-Methylgallate + Tetrahydrofolate <=> Gallate + 5-Methyltetrahydrofolate (R09271)
* Tetrahydrofolate + Acetyl-CoA <=> 5-Methyltetrahydrofolate + CoA + CO (R10243)
* Syringic acid + Tetrahydrofolate <=> 3-O-Methylgallate + 5-Methyltetrahydrofolate (R09270)
* Vanillate + Tetrahydrofolate <=> 3,4-Dihydroxybenzoate + 5-Methyltetrahydrofolate (R10136)
* Methyl-Co(III) corrinoid protein + 5,6,7,8-Tetrahydromethanopterin <=> 5-Methyl-5,6,7,8-tetrahydromethanopterin + Co(I) corrinoid protein (R12999)
* 5-Methyl-H4SPT + Coenzyme M + 2 Sodium cation(side 1) <=> Tetrahydrosarcinapterin + 2-(Methylthio)ethanesulfonate + 2 Sodium cation(side 2) (R12291)
* Norajmaline + S-Adenosyl-L-methionine <=> Ajmaline + S-Adenosyl-L-homocysteine (R05881)
* Methyl-Co(III) corrinoid protein + Tetrahydrosarcinapterin <=> Co(I) corrinoid protein + 5-Methyl-H4SPT (R10385)
* 17-O-Acetylnorajmaline + S-Adenosyl-L-methionine <=> 17-O-Acetylajmaline + S-Adenosyl-L-homocysteine (R12138)
* 5-Methyltetrahydrofolate + Co(I) corrinoid protein + H+ <=> Methyl-Co(III) corrinoid protein + Tetrahydrofolate (R02289)
* 5-Methyltetrahydropteroyltri-L-glutamate + L-Homocysteine <=> Tetrahydropteroyltri-L-glutamate + L-Methionine (R04405)
* S-Adenosyl-L-methionine + 16-Methoxy-2,3-dihydro-3-hydroxytabersonine <=> S-Adenosyl-L-homocysteine + Desacetoxyvindoline (R04013)
* Trimethylsulfonium + Tetrahydrofolate <=> Dimethyl sulfide + 5-Methyltetrahydrofolate (R02573)
* 5-Methyl-5,6,7,8-tetrahydromethanopterin + Coenzyme M + 2 Sodium cation(side 1) <=> 5,6,7,8-Tetrahydromethanopterin + 2-(Methylthio)ethanesulfonate + 2 Sodium cation(side 2) (R04347)
* Serotonin + 5-Methyltetrahydrofolate <=> 5-Methoxytryptamine + Tetrahydrofolate (R02912)
* Selenohomocysteine + 5-Methyltetrahydropteroyltri-L-glutamate <=> L-Selenomethionine + Tetrahydropteroyltri-L-glutamate (R09365)
* Acetyl-CoA + Tetrahydrosarcinapterin <=> CoA + 5-Methyl-H4SPT + CO (R10219)
* Acetyl-CoA + 5,6,7,8-Tetrahydromethanopterin <=> CoA + 5-Methyl-5,6,7,8-tetrahydromethanopterin + CO (R09096)
* 5-Methyltetrahydrofolate + L-Homocysteine <=> Tetrahydrofolate + L-Methionine (R00946)

Pathways
* One carbon pool by folate (rn00670)
* Other carbon fixation pathways (rn00720)
* Indole alkaloid biosynthesis (rn00901)
* Metabolic pathways (rn01100)
* Biosynthesis of secondary metabolites (rn01110)
* Microbial metabolism in diverse environments (rn01120)
* Carbon metabolism (rn01200)

Orthologs
* acetyl-CoA decarbonylase/synthase, CODH/ACS complex subunit beta [EC:2.3.1.169] (K00193)
* acetyl-CoA decarbonylase/synthase, CODH/ACS complex subunit delta [EC:2.1.1.245] (K00194)
* acetyl-CoA decarbonylase/synthase, CODH/ACS complex subunit gamma [EC:2.1.1.245] (K00197)
* 5-methyltetrahydrofolate--homocysteine methyltransferase [EC:2.1.1.13] (K00548)
* 5-methyltetrahydropteroyltriglutamate--homocysteine methyltransferase [EC:2.1.1.14] (K00549)
* tetrahydromethanopterin S-methyltransferase subunit A [EC:7.2.1.4] (K00577)
* tetrahydromethanopterin S-methyltransferase subunit B [EC:7.2.1.4] (K00578)
* tetrahydromethanopterin S-methyltransferase subunit C [EC:7.2.1.4] (K00579)
* tetrahydromethanopterin S-methyltransferase subunit D [EC:7.2.1.4] (K00580)
* tetrahydromethanopterin S-methyltransferase subunit E [EC:7.2.1.4] (K00581)
* tetrahydromethanopterin S-methyltransferase subunit F [EC:7.2.1.4] (K00582)
* tetrahydromethanopterin S-methyltransferase subunit G [EC:7.2.1.4] (K00583)
* tetrahydromethanopterin S-methyltransferase subunit H [EC:7.2.1.4] (K00584)
* tRNA N(3)-methylcytidine methyltransferase METTL6 [EC:2.1.1.-] (K00599)
* acetyl-CoA synthase [EC:2.3.1.169] (K14138)
* 5-methyltetrahydrofolate corrinoid/iron sulfur protein methyltransferase [EC:2.1.1.258] (K15023)
* syringate O-demethylase [EC:2.1.1.-] (K15064)
* vanillate/3-O-methylgallate O-demethylase [EC:2.1.1.341] (K15066)
* dimethylsulfoniopropionate demethylase [EC:2.1.1.269] (K17486)
* 3-hydroxy-16-methoxy-2,3-dihydrotabersonine N-methyltransferase [EC:2.1.1.99] (K21896)
* methionine synthase / methylenetetrahydrofolate reductase (NADH) [EC:2.1.1.13 1.5.1.54] (K24042)
* [methyl-Co(III) glycine betaine-specific corrinoid protein]---tetrahydrofolate methyltransferase [EC:2.1.1.378] (K25221)
* [methyl-Co(III) methoxylated-aromatic-compound-specific corrinoid protein]---tetrahydrofolate methyltransferase [EC:2.1.1.385] (K25915)
* [methyl-Co(III) quaternary-amine-specific corrinoid protein]---tetrahydrofolate methyltransferase [EC:2.1.1.389] (K26930)
* norajmaline N-methyltransferase [EC:2.1.1.392] (K27779)
